Curated chemical-gene interactions, Comparative Toxicogenomics Database
Organism: Homo sapiens

The compound results in increased expression of mRNA:
- AKT3, APC, ATF2, ATG2B, ATM, ATR, BLM, BRCA1, CACNA2D1, CCNE2, CHUK, CREB1, DLD, DMTF1, EIF4E, FGF2, HDAC9, HIF1A, HLTF, HSP90AA1, ITGA4, KRAS, LIFR, MAPK6, MED13, MRE11, MSH2, NBN, NCOA2, NF1, NFAT5, NR3C1, NRIP1, PIAS1, PIK3R1, PPP1CB, PRKACB, PRKCI, PTEN, PTGS2, PTPN4, RAD17, RAD50, RAP2A, RB1, RB1CC1, RBBP8, RBL1, REL, RFC1, RICTOR, ROCK1, ROCK2, RPS6KB1, RRM2B, SMC3, STAG1, TAF9B, TBK1, TFAM, TGFBR1, TOPBP1, TPR, WRN, ZEB1, ZNF420 (PMID 36581016)
- HMGCR, HMGCS1, PPARA, PPARG (PMID 32407875)
- GREB1, MYBL1, SGK1 (PMID 33405908)
- AREG, PGR (PMID 31939680)
- TFF1 (PMID 16183391)

The compound results in decreased expression of mRNA:
- APC, APLN, CTNNB1, DLL4, ENAH, GSK3B, HES1, NRARP, NRP1, WNT5A (PMID 39343157)
- LCK (PMID 36581016)

The compound results in increased methylation of gene:
- DAXX, LDHD (PMID 34523531)

The compound results in decreased expression of protein:
- CLDN5 (PMID 39343157)

The compound results in increased expression of protein modified form:
- H2AX (PMID 31939680)

The compound results in increased activity of protein:
- NR1I3 (PMID 28927721)

The compound binds to protein:
- PPARG (PMID 32407875)

The compound results in increased expression of protein:
- TP53BP1 (PMID 31939680)

The compound results in decreased methylation of gene:
- VTRNA2-1 (PMID 34523531)

Interactions in context:
- the compound promotes the reaction [[Dexamethasone co-treated with 1-Methyl-3-isobutylxanthine co-treated with INS protein] results in increased expression of ADIPOQ mRNA] (PMID 34864131)
- the compound promotes the reaction [[Dexamethasone co-treated with 1-Methyl-3-isobutylxanthine co-treated with INS protein] results in increased expression of ADIPOQ protein] (PMID 34864131)
- the compound promotes the reaction [[Glucose co-treated with Dexamethasone co-treated with 1-Methyl-3-isobutylxanthine co-treated with INS1 protein] results in increased expression of ADIPOQ mRNA] (PMID 32407875)
- the compound promotes the reaction [[Glucose co-treated with Dexamethasone co-treated with 1-Methyl-3-isobutylxanthine co-treated with INS1 protein] results in increased expression of ADIPOQ protein] (PMID 32407875)
- the compound binds to and results in decreased activity of AR protein (PMID 15537743, 15950433)
- the compound inhibits the reaction [[6-fluorotestosterone co-treated with Norgestrel] binds to and results in increased activity of AR protein] (PMID 33049310)
- the compound inhibits the reaction [Dihydrotestosterone results in increased activity of AR protein] (PMID 12730620)
- the compound binds to and results in increased activity of ESR1 protein (PMID 16079615, 33049310)
- the compound promotes the reaction [ESR1 protein binds to ESR1 protein] (PMID 37696476)
- the compound binds to and results in increased activity of ESR2 protein (PMID 16079615, 33049310)
- the compound promotes the reaction [[Dexamethasone co-treated with 1-Methyl-3-isobutylxanthine co-treated with INS protein] results in increased expression of FABP4 mRNA] (PMID 34864131)
- the compound promotes the reaction [[Glucose co-treated with Dexamethasone co-treated with 1-Methyl-3-isobutylxanthine co-treated with INS1 protein] results in increased expression of FABP4 mRNA] (PMID 32407875)
- FLG gene mutant form affects the susceptibility to the compound (PMID 30245359)
- [FLG gene mutant form affects the susceptibility to the compound] which results in decreased secretion of FSHB protein (PMID 30245359)
- [FLG gene mutant form affects the susceptibility to the compound] which results in increased secretion of Estradiol (PMID 30245359)
- [FLG gene mutant form affects the susceptibility to the compound] which results in increased secretion of Testosterone (PMID 30245359)
- Fulvestrant inhibits the reaction [the compound results in increased expression of GREB1 mRNA] (PMID 33405908)
- Fulvestrant inhibits the reaction [the compound results in increased expression of H2AX protein modified form] (PMID 31939680)
- the compound promotes the reaction [[Dexamethasone co-treated with 1-Methyl-3-isobutylxanthine co-treated with INS protein] results in increased expression of PPARG mRNA] (PMID 34864131)
- the compound promotes the reaction [[Glucose co-treated with Dexamethasone co-treated with 1-Methyl-3-isobutylxanthine co-treated with INS1 protein] results in increased expression of PPARG mRNA] (PMID 32407875)
- Fulvestrant inhibits the reaction [the compound results in increased expression of MYBL1 mRNA] (PMID 33405908)
- the compound promotes the reaction [NCOA2 protein binds to PPARG protein] (PMID 32407875)
- the compound binds to and results in increased activity of NR1I2 protein (PMID 33049310)
- the compound binds to and results in decreased activity of PGR protein (PMID 15537743)
- the compound binds to and results in increased activity of PPARG protein (PMID 33049310)
- Fulvestrant inhibits the reaction [the compound results in increased expression of SGK1 mRNA] (PMID 33405908)
- [the compound co-treated with 2,4-dihydroxybenzophenone co-treated with octylmethoxycinnamate co-treated with enzacamene] results in increased expression of TFF1 mRNA (PMID 16183391)
- [the compound co-treated with 2,4-dihydroxybenzophenone] results in increased expression of TFF1 mRNA (PMID 16183391)

Effects on cell and tissue processes:
- the compound results in decreased adipose tissue development, in Adipose Tissue (PMID 27037776)
- the compound results in decreased cell population proliferation, in Breast, Cell Line, Tumor (PMID 28855101)
- the compound results in increased cellular response to DNA damage stimulus, in Mammary Glands, Human, Cell Line, Tumor (PMID 31939680)
- the compound affects DNA methylation on cytosine within a CG sequence, in Blood (PMID 32755991)
- the compound affects DNA methylation on cytosine within a CG sequence, in Placenta (PMID 34523531)
- [FLG gene mutant form affects the susceptibility to the compound] which results in decreased follicle-stimulating hormone secretion, in Serum (PMID 30245359)
- the compound results in increased head development, in Head (PMID 21900077)
- the compound promotes the reaction [[Dexamethasone co-treated with 1-Methyl-3-isobutylxanthine co-treated with INS protein] results in increased lipid droplet formation], in Bone Marrow, Mesenchymal Stem Cells, Cells, Cultured (PMID 34864131)
- the compound promotes the reaction [[Glucose co-treated with Dexamethasone co-treated with 1-Methyl-3-isobutylxanthine co-treated with INS1 protein] results in increased lipid droplet formation], in Bone Marrow, Mesenchymal Stem Cells, Cells, Cultured (PMID 32407875)
- [FLG gene mutant form affects the susceptibility to the compound] which results in increased positive regulation of estradiol secretion, in Serum (PMID 30245359)
- the compound promotes the reaction [Estradiol results in increased positive regulation of intracellular estrogen receptor signaling pathway], in Mammary Glands, Human, Cell Line (PMID 25449125)
- the compound results in increased positive regulation of intracellular estrogen receptor signaling pathway, in Mammary Glands, Human, Cell Line (PMID 25449125)
- the compound results in increased positive regulation of intracellular estrogen receptor signaling pathway, in Mammary Glands, Human, Cell Line, Tumor (PMID 31939680)
- [FLG gene mutant form affects the susceptibility to the compound] which results in increased positive regulation of testosterone secretion, in Serum (PMID 30245359)
- the compound results in decreased renal system process, in Kidney (PMID 30660848)
- the compound results in decreased testosterone biosynthetic process, in Serum (PMID 27383665)
- [Phenols results in increased abundance of the compound] which results in decreased thelarche, in Breast (PMID 26335517)
- 4-ethyl-5-methyl-5,6-dihydro(1,3)dioxolo(4,5-j)phenanthridine inhibits the reaction [the compound results in decreased wound healing, spreading of cells], in Brain, Microvessels, Endothelial Cells (PMID 39343157)
- the compound results in decreased wound healing, spreading of cells, in Brain, Microvessels, Endothelial Cells (PMID 39343157)

Compound: oxybenzone (MeSH C005290)
